Protein: Ncoa1 (nuclear receptor coactivator 1)
Species: Mus musculus
Database: PhosphoSitePlus regulatory sites
Protein type: ACETYLTRANSFERASE; Acetyltransferase; DNA-binding; EC 2.3.1.48; Nuclear receptor co-regulator; Oncoprotein; Transcription, coactivator/corepressor
UniProt: P70365

Modified sites with a known effect (2):
- S1271 phosphorylation: MPVPPPQsSLLQQTP | domain DUF1518 | function: molecular association, regulation | process: cell differentiation, induced; transcription, induced | protein binding: RORC (induced) | PMID 29282318
- S1272 phosphorylation: PVPPPQSsLLQQTPP | domain DUF1518 | function: molecular association, regulation | process: cell differentiation, induced; transcription, induced | protein binding: RORC (induced) | PMID 29282318
